L-Dopa
Organism: Homo sapiens

Receptors in cell-cell communication lists:
- GPR143 (G protein-coupled receptor 143): listed by MEBOCOST, MetaLinksDB; metabolite receptor; metabolite activation
- DRD2 (Dopamine receptor D2): listed by MetaLinksDB; metabolite binding; score 927; metabolite activation
- DRD3 (Dopamine receptor D3): listed by MetaLinksDB; metabolite binding; score 872; metabolite activation
- DRD4 (Dopamine receptor D4): listed by MetaLinksDB; metabolite binding; score 875; metabolite activation
- DRD5 (Dopamine receptor D5): listed by MetaLinksDB; metabolite binding; score 856; metabolite activation
- EGFR (Epidermal growth factor receptor): listed by MetaLinksDB; metabolite binding; score 235
- SLC16A10 (Monocarboxylate transporter 10): listed by MEBOCOST; metabolite transporter